VCB-Cul2
Type: complex
Organism: Homo sapiens
Identifier: SIGNOR-C524
Members: VHL, RBX1, CUL2, ELOC, ELOB

Curated causal relations that act on it:
1. ASB3 (Ankyrin repeat and SOCS box protein 3) up-regulates the activity of VCB-Cul2 (complex) by binding.
  Evidence (PMID 15899873; Homo sapiens, HEK-293 cell): While the ankyrin repeats of ASB3 interact with the C-terminal 37 amino acids of TNF-R2, the SOCS box of ASB3 is responsible for recruiting the E3 ubiquitin ligase adaptors Elongins-B/C, leading to TNF-R2 ubiquitination on multiple lysine residues within its C-terminal region. Downregulation of ASB3 expression by a small interfering RNA inhibited TNF-R2 degradation and potentiated TNF-R2-mediated cytotoxicity. The data presented here implicate ASB3 as a negative regulator of TNF-R2-mediated cellular responses to TNF-alpha by direct targeting of TNF-R2 for ubiquitination and proteasome-mediated degradation
2. SOCS1 (Suppressor of cytokine signaling 1) up-regulates the activity of VCB-Cul2 (complex) by binding.
  Evidence (PMID 10747851; Chlorocebus aethiops): Recent evidence indicates that SOCS1 interacts with elongins B and C, which are components of a ubiquitin ligase complex, VCB (VHL/elonginC/B), based on the VHL (von Hippel Lindau) tumor suppressor protein.
3. SOCS5 (Suppressor of cytokine signaling 5) up-regulates the activity of VCB-Cul2 (complex) by binding.
  Evidence (PMID 15590694; Homo sapiens, HEK-293 cell): SOCS5 Can Physically Associate with the EGFR. The complex recruited by SOCS proteins is composed of ElonginBC, Cullin, and Roc1 (15, 16). Together, this complex has E3 ubiquitin ligase activity. We suspect that the role of the SB domain is to mediate coupling of EGFR with the Elongin-Cullin-Roc E3 ubiquitin ligase complex, resulting in enhanced EGFR degradation.
4. CUL2 (Cullin-2) is a component of VCB-Cul2 (complex).
  Evidence (PMID 11574546; Homo sapiens): The von Hippel-Lindau tumor-suppressor protein (pVHL) forms a protein complex (VCB-Cul2) with elongin C, elongin B, Cul-2, and Rbx1, which functions as a ubiquitin-protein ligase (E3). The alpha-subunits of the hypoxia-inducible factors have been identified as targets for the VCB-Cul2 ubiquitin ligase.
5. ELOB (Elongin-B) is a component of VCB-Cul2 (complex).
  Evidence (PMID 11574546; Homo sapiens): The von Hippel-Lindau tumor-suppressor protein (pVHL) forms a protein complex (VCB-Cul2) with elongin C, elongin B, Cul-2, and Rbx1, which functions as a ubiquitin-protein ligase (E3). The alpha-subunits of the hypoxia-inducible factors have been identified as targets for the VCB-Cul2 ubiquitin ligase.
6. ELOC (Elongin-C) is a component of VCB-Cul2 (complex).
  Evidence (PMID 11574546; Homo sapiens): The von Hippel-Lindau tumor-suppressor protein (pVHL) forms a protein complex (VCB-Cul2) with elongin C, elongin B, Cul-2, and Rbx1, which functions as a ubiquitin-protein ligase (E3). The alpha-subunits of the hypoxia-inducible factors have been identified as targets for the VCB-Cul2 ubiquitin ligase.
7. RBX1 (E3 ubiquitin-protein ligase RBX1) is a component of VCB-Cul2 (complex).
  Evidence (PMID 11574546; Homo sapiens): The von Hippel-Lindau tumor-suppressor protein (pVHL) forms a protein complex (VCB-Cul2) with elongin C, elongin B, Cul-2, and Rbx1, which functions as a ubiquitin-protein ligase (E3). The alpha-subunits of the hypoxia-inducible factors have been identified as targets for the VCB-Cul2 ubiquitin ligase.
8. VHL (von Hippel-Lindau disease tumor suppressor) is a component of VCB-Cul2 (complex).
  Evidence (PMID 11574546; Homo sapiens): The von Hippel-Lindau tumor-suppressor protein (pVHL) forms a protein complex (VCB-Cul2) with elongin C, elongin B, Cul-2, and Rbx1, which functions as a ubiquitin-protein ligase (E3). The alpha-subunits of the hypoxia-inducible factors have been identified as targets for the VCB-Cul2 ubiquitin ligase.